SYVN1 (synoviolin 1)
Homo sapiens, UbiBrowser, known E3 ligase substrates

E3 family: RING

Substrates (27):
- AMFR (autocrine motility factor receptor): PMID 18216283
- APP (amyloid beta precursor protein): HRD1 promoted APP ubiquitination and degradation, resulting in decreased generation of Abeta; PMID 20237263
- ATL1 (atlastin GTPase 1): The E3 Ubiquitin Ligase SYVN1 Ubiquitinates Atlastins to Remodel the Endoplasmic Reticulum Network.; PMID 32916628
- BMAL1 (basic helix-loop-helix ARNT like 1): In addition, the results of western blotting and reverse transcription-quantitative PCR suggested that HRD1 promoted K48-associated polyubiquitination of BMAL1 and thus mediated its degradation via the ubiquitin-proteasome system; PMID 32765757
- CD3D (CD3 delta subunit of T-cell receptor complex): PMID 21199683
- CLU (clusterin): We also report that the ER-associated ubiquitin ligase Hrd1/synoviolin can interact with, and ubiquitinate clusterin; PMID 17451556
- CREB3L1 (cAMP responsive element binding protein 3 like 1): CR3L1_HUMAN: Ubiquitinated by HRD1/SYVN1; undergoes 'Lys-48'-linked ubiquitination; PMID 22705851
- CREB3L2 (cAMP responsive element binding protein 3 like 2): CR3L2_HUMAN: Ubiquitinated by HRD1/SYVN1; undergoes 'Lys-48'-linked ubiquitination; PMID 22705851
- CREB3L3 (cAMP responsive element binding protein 3 like 3): our studies suggested a previously unappreciated polyubiquitin topology by HRD1‐ERAD in regulating liver FGF21 expression through K27‐linked ubiquitination of CREBH.; PMID 30389664
- ERN1 (endoplasmic reticulum to nucleus signaling 1): SYVN1 interacts with and catalyses IRE1 ubiquitination and consequently promotes IRE1 degradation; PMID 18369366
- GPR37 (G protein-coupled receptor 37): The unfolded form is specifically ubiquitinated by SYVN1, which promotes its proteasomal degradation and prevents neuronal cell death
- HMGCR (3-hydroxy-3-methylglutaryl-CoA reductase): SYVN1_HUMAN
- HTT (huntingtin): Consistent with its role as an E3 for httN, we demonstrate that Hrd1 interacts with and ubiquitinates httN; PMID 17141218
- IDS (iduronate 2-sulfatase): Accumulated IDS mutants in the ER were ubiquitinated by ERAD-related ubiquitin E3 ligase HRD1 followed by degradation via ERAD; PMID 30042467
- IFT38 (intraflagellar transport 38): PMID 17451556
- MAPT (microtubule associated protein tau): Concomitantly, expression of exogenous CHIP could promote the degradation of the hyperphosphorylated tau induced by overactivation of glycogen synthase kinase-3 (GSK-3) or inhibition of protein phosphatase-2A (PP-2A) in the rat brains and N2A cells; PMID 18301957
- NCSTN (nicastrin): An E3 ubiquitin ligase, Synoviolin, is involved in the degradation of immature nicastrin, and regulates the production of amyloid beta-protein; PMID 19725872
- OLR1 (oxidized low density lipoprotein receptor 1): Further analysis showed that HRD1 interacted with LOX-1 and promoted ubiquitination and degradation of LOX-1 by the proteasome; PMID 32308114
- PACRG (parkin coregulated): PMID 15572843
- SERPINA1 (serpin family A member 1): PMID 21199683
- SGK1 (serum/glucocorticoid regulated kinase 1): We determined that the Ub-conjugating UBC6 and UBC7 and the Ub ligase HRD1 are the ER-associated Ub enzymes that mediate degradation of Sgk1; thus, Sgk1 has been identified as a cytosolic substrate for mammalian HRD1; PMID 16847254
- SLC6A4 (solute carrier family 6 member 4): PMID 22199232
- STXBP5 (syntaxin binding protein 5): PMID 29269412
- SYVN1 (synoviolin 1): PMID 12459480
- TP53 (tumor protein p53): Regulation of the synthesis, function and degradation of HDM2 (Mdm2 in mouse) plays a key role in controlling the abundance and activity of the transcription factor p53, with consequent implications for the proliferation and survival of normal and cancer cells; PMID 17828301
- TRAC (T cell receptor alpha constant): WDR20 expression increases TCRalpha ubiquitination, and HRD1 E3 ligase is essential for the process; PMID 29655804
- TTN (titin): Consistent with its role as an E3 for httN, we demonstrate that Hrd1 interacts with and ubiquitinates httN; PMID 17141218
